Organism: Idiomarina loihiensis L2TR
Source: RegPrecise 3
Regulator type: Transcription factor
Regulation mode: repressor (activator)
Size: 4 genes in 3 operons
Method: comparative genomics reconstruction; positions are relative to the first gene's start codon

Regulated operons:
Operon fadD
  Site: AACTGGTCGGATATGCG at -67 (score 4)
  fadD (IL1827): Long-chain-fatty-acid--CoA ligase (EC 6.2.1.3)
Operon fadI-fadJ
  Site: TTGTGGTCAGACCAGTA at -42 (score 5.1)
  fadI (IL0994): FadI component of anaerobic fatty acid oxidation complex
  fadJ (IL0993): FadJ component of anaerobic fatty acid oxidation complex
Operon fadE
  Site: CACTGGTCAGACCTCCA at -34 (score 5.5)
  fadE (IL1665): Acyl-CoA dehydrogenase, short-chain specific (EC 1.3.99.2)

Regulon: FadR regulon
Biological process: Fatty acid degradation
Effector: Palmitoyl-CoA; Oleoyl-CoA
Regulator family: GntR/Others
Regulator locus tag: IL1821
Regulog: FadR - Alteromonadales
